EC 3.2.1.58: glucan 1,3-beta-glucosidase (BRENDA) (part 4 of 6)
Reaction: (Glcbeta(1-3))n + H2O = (Glcbeta(1-3))n-1 + alpha-D-glucopyranose

Function:
- malfunction (a knockout mutant shows significantly reduced growth and sporulation relative to the wild-type, it produces significantly lower numbers of germ tubes and appressoria than the wild-type strain on susceptible wheat leaves); Pyrenophora tritici-repentis [Fu 2013]
- malfunction (the enzyme-downregulated strain shows significantly lower lentinan degrading activity (60-70% of the wild-type strain) in the fruiting bodies 2-4 days after harvesting. The lentinan content of fresh fruiting bodies is similar in the wild-type and EXG2 downregulated strains, but in the downregulated strain, only 25.4% of the lentinan is lost after 4 days, indicating that downregulation of EXG2 enables keeping the lentinan content high longer); Lentinula edodes [Konno 2014]
- physiological function (Coprinopsis cinerea fruiting bodies produce three glucanases. The endo-1,3-beta-glucanase hydrolyzes internal glycosidic bonds of laminarin to generate 1,3-beta-oligosaccharides of various lengths, the exo-1,3-beta-glucanase cleaves the longer-chain laminarioligosaccharides into short-chain disaccharides, laminaribiose and gentiobiose, and the 1,3-beta-glucosidase further hydrolyzes laminaribiose to glucose); Coprinopsis cinerea [Zhou 2015a]
- physiological function (a cell wall degrading enzyme); Trichoderma asperellum [Marcello 2008]
- physiological function (deletion of XOG1 leads to decrease in cellular exoglucanase activity, cell adhesion and binding of antimicrobial peptide LL-37. Antibodies against Xog1p also decrease cell adhesion. Xog1 has a role in Candida albicans adhesion to polystyrene and, by inference, attachment to host cells via direct or indirect manners); Candida albicans [Tsai 2011]
- physiological function (enzyme shows potential antifungal activity with a degradative effect on cell walls and inhibitory action against the germination of pathogenic fungus); Arcopilus cupreus [Jiang 2017b]
- physiological function (purified Glu17A exhibits antifungal activity in vitro against pathogenic fungi. Glu17A exerts the strongest enzyme activities toward the cell walls of Fusarium commune, with a value of 2.1 U/mg); Arcopilus cupreus [Jiang 2017a]
- physiological function (the enzyme contributes to the development and virulence of the wheat tan spot pathogen Pyrenophora tritici-repentis, the infection process of the wild-type isolate on a susceptible wheat genotype reveals that the transcript level of GLU1 increases more than 8000fold 8 h after inoculation); Pyrenophora tritici-repentis [Fu 2013]
- physiological function (the enzyme is involved in cell wall beta-D-glucan metabolism and morphogenesis through its hydrolase and transglycosidase activities); Candida albicans [Nakatani 2014]

Expression:
- up-regulated (expression is up-regulated upon exposure to body temperature); Pythium insidiosum [Keeratijarut 2015]
- up-regulated (transcription profile analysis of the GLU1 gene shows a carbon source control of the accumulation of transcript, which is strongly induced in minimal medium but depressed in rich medium); Pyrenophora tritici-repentis [Fu 2013]

Localisation:
- cell wall; Atriplex littoralis, Pinus pinaster, Neurospora crassa, Gossypium hirsutum, Valerianella locusta, Zea mays, Coccidioides immitis, Hordeum vulgare [Boucaud 1987, Llamazares 1987, Hiura 1986, Bucheli 1985, Lienart 1985, Huber 1982, Huber 1981, Kruse 1992, Kotake 1997]
- cytosol; Euglena gracilis, Basidiomycota [Barras 1969b, Jeffcoat 1987]
- extracellular; Streptomyces sp. 1228, Saccharomyces cerevisiae, Trichoderma harzianum, Candida albicans, Acremonium persicinum, Trichoderma viride, Trichoderma asperellum, Chaetomium sp., Aspergillus flavus, Aspergillus oryzae, Phanerodontia chrysosporium, Periconia byssoides, Komagataella pastoris, Thermochaetoides thermophila, Paenibacillus ehimensis, Rasamsonia emersonii, Wickerhamomyces anomalus [Bielecki 1984, Cortat 1972, Lorito 1994, Cutfield 1992, Chambers 1993a, Chambers 1993b, Cutfield 1999, Pitson 1995, Mackenzie 1997, Kulminskaya 2001, Bara 2003, Sun 2006, Medina 2005, Tamano 2007, Kawai 2006, Lin 2007, Xu 2006, Li 2007, Aktuganov 2008, Marcello 2008, OConnell 2011, Patrick 2010, Schwentke 2014]
- extracellular (the enzyme is secreted); Pyrenophora tritici-repentis [Fu 2013]
- extracellular (the enzyme is secreted to the culture medium); Penicillium sp. KH10 [Ooi 2009]
- intracellular; Saccharomyces cerevisiae, Pythium insidiosum [Cortat 1972, Keeratijarut 2015]
- periplasm; Candida albicans, Saccharomyces cerevisiae [Molina 1989, Molina 1987, Cenamor 1987]
- protoplast; Saccharomyces cerevisiae [Cenamor 1987]
- soluble; Cyberlindnera saturnus [Peng 2009]

Source tissue:
- gene GLU1 expression profile; Pyrenophora tritici-repentis [Fu 2013]
- the enzyme activity occurs with all carbon sources, but the highest levels are found with starch and purified cell walls from Rhizoctonia solani; Trichoderma asperellum [Marcello 2008]
- cell culture (growth on laminarin from Laminaria digitata or beta-glucan from the fruiting bodies of Pleurotus cornucopiae); Penicillium sp. KH10 [Ooi 2009]
- commercial preparation (from Aspergillus saitoi); Aspergillus phoenicis [Kasahara 1992]
- cotton fiber; Gossypium hirsutum [Bucheli 1985]
- cotton fiber (expression of a fiber-specific beta-1,3-glucanase gene correlates with callose degradation and plasmodesmata opening); Gossypium hirsutum [Ruan 2004]
- culture medium; Streptomyces sp. 1228, Euglena gracilis, Trichoderma viride, Paraphaeosphaeria minitans, Trichoderma harzianum, Candida albicans, Acremonium persicinum, Chaetomium sp., Aspergillus flavus [Bielecki 1984, Barras 1969b, Jones 1974, Lorito 1994, Cutfield 1992, Chambers 1993a, Chambers 1993b, Cutfield 1999, Pitson 1995, Mackenzie 1997, Sun 2006, Medina 2005]
- culture supernatant; Thermochaetoides thermophila, Paenibacillus ehimensis [Li 2007, Aktuganov 2008]
- egg; Strongylocentrotus purpuratus [Talbot 1982]
- embryo; Zea mays [Galeana-Sanchez 2017]
- fruit body; Lentinula edodes, Coprinopsis cinerea [Konno 2014, Zhou 2015a, Zhou 2015b]
- hypha; Penicillium sp. KH10 [Ooi 2009]
- leaf (young); Valerianella locusta [Lienart 1985]
- midgut; Abracris flavolineata [Genta 2007]
- seed; Hordeum vulgare [Hrmova 1996]
- seedling; Zea mays, Hordeum vulgare, Cucumis sativus [Huber 1982, Huber 1981, Kotake 1997, Zhao 2005]

Post-translational modification:
- the enzyme sequence does not contain a predicted transmembrane domains or a C-terminal glycosylphosphatidylinositol anchor; Pyrenophora tritici-repentis [Fu 2013]
- the native enzyme is unglycosylated; Komagataella pastoris [Xu 2006]
- glycoprotein; Wickerhamomyces anomalus, Thermochaetoides thermophila [Izgue 2007a, Papageorgiou 2017]
- glycoprotein (the processed enzyme is N-glycosylated); Penicillium sp. KH10 [Ooi 2009]
- glycoprotein (the recombinant enzyme is little N-glycosylated); Phanerodontia chrysosporium [Kawai 2006]
- glycoprotein (three potential N-glycosylation sites); Phytophthora infestans [McLeod 2003]
- glycoprotein (two potential N-glycosylation sites); Phytophthora infestans [McLeod 2003]
- proteolytic modification (peroxisome-target-signal at amino acid 11); Phytophthora infestans [McLeod 2003]
- proteolytic modification (peroxisome-target-signal at amino acid 499); Phytophthora infestans [McLeod 2003]
- proteolytic modification (sequence contains a signal peptide); Pythium insidiosum [Keeratijarut 2015]
- proteolytic modification (signal peptide cleavage site at amino acid 27); Phytophthora infestans [McLeod 2003]
- proteolytic modification (the preproprotein is processed sequentially by signal peptidase and a Kex2-like endoprotease to yield a mature protein of 392 amino acids); Komagataella pastoris [Xu 2006]

Variants:
- downregulation of the expression of an exo-beta-1,3-glucanase, exg2, using RNA interference, phenotype, overview; Lentinula edodes [Konno 2014]
- gene GLU1 is silenced via a sense and antisense mediated silencing mechanism, one transformant named C1 shows significantly reduced growth and sporulation relative to the wild-type; Pyrenophora tritici-repentis [Fu 2013]
- D595A (the mutant has fully lost enzymatic activity on laminarin); Thermochaetoides thermophila [Papageorgiou 2017]
- E230Q; Candida albicans [Mackenzie 1997]
- E292G (site-directed mutagenesis); Candida albicans [Nakatani 2014]
- E292Q (inactive, crystal structure analysis); Candida albicans [Patrick 2010]
- E292S (site-directed mutagenesis, the mutant shows altered transglycosidase activity as the wild-type enzyme and displays modest glycosynthase activity with alpha-D-glucopyranosyl fluoride as the donor and 4-nitrophenyl-beta-D-glucopyranoside as the acceptor, but surprisingly shows a marked preference for synthesizing beta-1,6-linked over beta-1,3- and beta-1,4-linked disaccharide products. Mechanism and expected regiospecificity for the glycosynthase reaction, overview); Candida albicans [Nakatani 2014]
- E292S/F229A (inactive, crystal structure analysis); Candida albicans [Patrick 2010]
- E304A (inactive); Corallococcus sp. EGB [Zhou 2017]
- E309A (inactive); Corallococcus sp. EGB [Zhou 2017]
- E330Q; Candida albicans [Mackenzie 1997]
- E631A (the mutant has fully lost enzymatic activity on laminarin); Thermochaetoides thermophila [Papageorgiou 2017]
- E654A (the mutant has fully lost enzymatic activity on laminarin); Thermochaetoides thermophila [Papageorgiou 2017]
- F144A (about 1% of wild-type activity); Candida albicans [Patrick 2010]
- F144A/F258A (inactive); Candida albicans [Patrick 2010]
- F144Y/F258Y (about 3% of wild-type activity); Candida albicans [Patrick 2010]
- F229A (17fold loss of hydrolytic activity); Candida albicans [Patrick 2010]
- F258A (activity of the F258 mutants falls off steadily in the order Phe>Trp>Tyr>Ile>Ala); Candida albicans [Patrick 2010]
- F258I (activity of the F258 mutants falls off steadily in the order Phe>Trp>Tyr>Ile>Ala); Candida albicans [Patrick 2010]
- F258W (activity of the F258 mutants falls off steadily in the order Phe>Trp>Tyr>Ile>Ala); Candida albicans [Patrick 2010]
- F258Y (activity of the F258 mutants falls off steadily in the order Phe>Trp>Tyr>Ile>Ala); Candida albicans [Patrick 2010]
- H596L (the mutant shows 60-80% enzymatic activity on laminarin compared with the wild type enzyme); Thermochaetoides thermophila [Papageorgiou 2017]
- Q159L (the mutant shows 60-80% enzymatic activity on laminarin compared with the wild type enzyme); Thermochaetoides thermophila [Papageorgiou 2017]
- Q190L (the mutant has fully lost enzymatic activity on laminarin); Thermochaetoides thermophila [Papageorgiou 2017]
- Q241L (the mutant almost loses enzymatic activity on laminarin); Thermochaetoides thermophila [Papageorgiou 2017]
- S220A (the mutant shows 60-80% enzymatic activity on laminarin compared with the wild type enzyme); Thermochaetoides thermophila [Papageorgiou 2017]
- W590G (the mutant shows 60-80% enzymatic activity on laminarin compared with the wild type enzyme); Thermochaetoides thermophila [Papageorgiou 2017]
- W592G (the mutant shows 60-80% enzymatic activity on laminarin compared with the wild type enzyme); Thermochaetoides thermophila [Papageorgiou 2017]

Subunits:
- N-terminal sequence; Trichoderma viride [Kulminskaya 2001]
- enzyme model with active site glutamate residue, overview; Cyberlindnera saturnus [Peng 2011]
- exo-beta-glucanases from yeast are aggregates of many functional units; Cyberlindnera jadinii, Saccharomyces cerevisiae, Kluyveromyces phaseolosporus, Geotrichum lactis [Sanchez 1982b]
- generation of a series of enzyme-substrate complexes using molecular docking, ranging from Exg-glucose to Exg-laminarihexaose, structure optimizations followed by molecular dynamics, conducted for each complex to assess the flexibility of the substrate, of the enzyme as a whole, and of enzyme-substrate interactions, overview; Candida albicans [Moura-Tamames 2009]
- two fragements of 42 kDa and 47 kDa, probably generated by proteolytic cleavage; Penicillium sp. KH10 [Ooi 2009]
- x * 107000, SDS-PAGE; Candida albicans [Molina 1989]
- x * 120000, SDS-PAGE; Coccidioides immitis [Kruse 1992]
- x * 30000, SDS-PAGE; Achlya bisexualis [Xin Du; Mullins 1999]
- x * 33000, SDS-PAGE; Aplysia kurodai [Kumagai 2010]
- x * 35000, SDS-PAGE; Periconia byssoides [Lin 2007]
- x * 40000, SDS-PAGE; Rasamsonia emersonii [OConnell 2011]
- x * 42000, SDS-PAGE; Candida albicans [Chambers 1993a]
- x * 43200, deduced from gene sequence; Phytophthora infestans [McLeod 2003]
- x * 45000, SDS-PAGE; Saccharomyces cerevisiae, Abracris flavolineata, Coprinopsis cinerea [Suzuki 2001, Genta 2007, Zhou 2015a]
- x * 46200, sequence calculation, x * 46000, recombinant enzyme, SDS-PAGE, x * 47500, native enzyme, SDS-PAGE; Cyberlindnera saturnus [Peng 2011]
- x * 46700, about, sequence calculation; Pyrenophora tritici-repentis [Fu 2013]
- x * 47000, SDS-PAGE; Meyerozyma caribbica [Lim 2016]
- x * 47040, calculated from amino acid sequence; Corallococcus sp. EGB [Zhou 2017]
- x * 47456, caluculated, mature protein; Wickerhamomyces anomalus [Schwentke 2014]
- x * 47500, native enzyme, SDS-PAGE; Cyberlindnera saturnus [Peng 2009]
- x * 48600, SDS-PAGE; Saccharomyces cerevisiae [Narumi 2001]
- x * 55500, SDS-PAGE; Porodisculus pendulus [Iwamuro 1985]
- x * 55600, calculated, x * 66000, SDS-PAGE; Cellulomonas fimi [Yang 2015]
- x * 61000, SDS-PAGE; Trichoderma viride [Kulminskaya 2001]
- x * 61000, SDS-PAGE, different yeasts; Cyberlindnera jadinii, Saccharomyces cerevisiae, Kluyveromyces phaseolosporus, Geotrichum lactis [Sanchez 1982b]
- x * 62000; Rhizoctonia solani [Vijayendra 2009]
- x * 63500, deduced from gene sequence; Phytophthora infestans [McLeod 2003]
- x * 65000, SDS-PAGE; Arcopilus cupreus [Jiang 2017a]
- x * 65000, SDS-PAGE, x * 53900, calculated; Arcopilus cupreus [Jiang 2017b]
- x * 66000, SDS-PAGE; Hordeum vulgare [Kotake 1997]
- x * 68000; Strongylocentrotus purpuratus [Talbot 1982]
- x * 69000, isoenzyme I, SDS-PAGE; Hordeum vulgare [Hrmova 1996]
- x * 71000, isoenzyme II, SDS-PAGE; Hordeum vulgare [Hrmova 1996]
- x * 73000, SDS-PAGE; Bipolaris zeicola [Nikolskaya 1998]
- x * 74000, SDS-PAGE; Pythium insidiosum [Krajaejun 2010]
- x * 74000, SDS-PAGE, x * 82200 and x * 79800, calculated with and without signal peptide, respectively; Pythium insidiosum [Keeratijarut 2015]
- x * 78000, SDS-PAGE; Phanerodontia chrysosporium [Kawai 2006]
- x * 81000-89000, SDS-PAGE; Acremonium persicinum [Pitson 1995]
- x * 82000, SDS-PAGE; Helix pomatia [Marshall 1975]
- x * 83000, deduced from gene sequence; Phytophthora infestans [McLeod 2003]
- x * 83100, SDS-PAGE; Trichoderma asperellum [Bara 2003, Marcello 2008]
- x * 85000, SDS-PAGE; Coprinopsis cinerea [Zhou 2015a]
- x * 85000, calculated from amino acid sequence; Coprinopsis cinerea [Zhou 2015b]
- x * 85000, deglycosylated form, SDS-PAGE; Saccharomyces cerevisiae [Ramirez 1989]
- x * 86000, SDS-PAGE; Coprinopsis cinerea [Zhou 2015b]
- dimer (1 * 47000 + 1 * 48000, SDS-PAGE, deglycosylated form); Saccharomyces cerevisiae [Ramirez 1989]
- dimer (1 * 63000 + 1 * 44000, SDS-PAGE); Candida albicans [Molina 1989]
- monomer (1 * 45376, calculated from sequence); Komagataella pastoris [Xu 2006]
- monomer (1 * 47000, SDS-PAGE); Komagataella pastoris [Xu 2006]
- monomer (1 * 49000); Wickerhamomyces anomalus [Izgue 2007a]

References:
[Boucaud 1987] Boucaud, J.; Bigot, J.; Devaux, J. Partial purification and characterization of exo- and endo-1,3-beta-D glucanases from Atriplex leaf tissues, their involvement in cell extension growth and the effects of salinity (1987), J. Plant Physiol., 128, 337-349.
[Bielecki 1984] Bielecki, S.; Antczak, T.; Galas, E. beta-1,3-Glucanase from Streptomyces sp. 1228 (1984), Eur. Congr. Biotechnol., 2, 489-496.
[Barras 1969b] Barras, D.R.; Stone, B.A. I. The Nature of the hydrolases (1969), Biochim. Biophys. Acta, 191, 329-341.
[Cortat 1972] Cortat, M.; Matile, P.; Wiemken, A. Isolation of glucanase-containing vesicles from budding Yeast (1972), Arch. Mikrobiol., 82, 189-205.
[Jones 1974] Jones, D.; Gordon, A.H.; Bacon, J.S.D. Co-operative action by endo- and exo-beta-(1-3)-glucanases from parasitic fungi in the degradation of cell-wall glucans of Sclerotinia sclerotiorum (Lib.) de Bary (1974), Biochem. J., 140, 47-55.
[Marshall 1975] Marshall, J.J.; Grand, R.J.A. Comparative studies on beta-glucan hydrolases. Isolation and characterization of an exo(1 yields 3)-beta-glucanase from the snail, Helix pomatia (1975), Arch. Biochem. Biophys., 167, 165-175.
[Ramirez 1989] Ramirez, M.; Hernandez, L.M.; Larriba, G. A similar protein portion for two exoglucanases secreted by Saccharomyces cerevisiae (1989), Arch. Microbiol., 151, 391-389.
[Molina 1989] Molina, M.; Cenamor, R.; Sanchez, M.; Nobela, C. Purification and some properties of Candida albicans exo-1,3-beta-glucanase (1989), J. Gen. Microbiol., 135, 309-314.
[Llamazares 1987] Llamazares, J.; Acebes, J.L.; Zarra, I. Cell wall autolysis in Pinus pinaster aiton hypocotyls. Enzymatic activities involved (1987), J. Plant Physiol., 127, 11-22.
[Molina 1987] Molina, M.; Cenamor, R.; Nobela, C. exo-1,3-beta-Glucanase activity in Candida albicans: effect of the yeast-to-mycelium transition (1987), J. Gen. Microbiol., 133, 609-617.
[Cenamor 1987] Cenamor, R.; Molina, M.; Galdona, J.; Sanchez, M.; Nombela, C. Production and secretion of Saccharomyces cervisiae beta-glucanases: Differences between protoplast and periplasmic enzymes (1987), J. Gen. Microbiol., 133, 619-628.
[Jeffcoat 1987] Jeffcoat, R.; Kirkwood, S. Implication of histidine at the active site of exo-beta-(1-3)-D-glucanase from Basidiomycete sp. QM 806 (1987), J. Biol. Chem., 262, 1088-1091.
[Hiura 1986] Hiura, N.; Kobayashi, M.; Nakajima, T.; Matsuda, K. Purification and some properties of two wall-associated (beta1,3)glucanases from Neurospora crassa cells (1986), Agric. Biol. Chem., 50, 2461-2467.
[Bucheli 1985] Bucheli, P.; Durr, M.; Buchala, A.J.; Meier, H. beta-Glucanases in developing cotton (Gossypium hirsutum L.) fibres (1985), Planta, 166, 530-536.
[Iwamuro 1985] Iwamuro, Y.; Aoki, M.; Mikami, Y. Purification and some properties of an exo-beta-1,3-glucanase from Porodisculus pendulus (1985), J. Ferment. Technol., 63, 405-409.
[Lienart 1985] Lienart, Y.; Barnoud, F. beta-D-Glucan-hydrolase actvities in pure cell-wall-enriched fractions from Valerianella olitoria cells (1985), Planta, 165, 68-75.
[Huber 1982] Huber, D.J.; Nevins, D.J. Exoglucanases from Zea mays L. seedlings: their role in beta-D-glucan hydrolysis and their potential role in extension growth (1982), Planta, 155, 467-472.
[Sanchez 1982b] Sanchez, A.; Nebreda, A.R.; Villa, T.G. Self-associating properties of yeast exo-beta-glucanases are dependent on the ionic strength (1982), FEBS Lett., 145, 213-216.
[Talbot 1982] Talbot, C.F.; Vacquier, V.D. The purification and characterization of an exo-beta (1,3)-glucanohydrolase from sea urchin eggs (1982), J. Biol. Chem., 257, 742-746.
[Huber 1981] Huber, D.J.; Nevins, D.J. Partial purification of endo- and exo-beta-D-glucanase enzymes from Zea mays L. seedlings and their involvement in cell-wall autohydrolysis (1981), Planta, 151, 206-214.
[Xin Du; Mullins 1999] Xin Du; Mullins, J.T. Glucan 1,3-beta-glucosidase activities of Achlya bisexualis: synthesis and properties (1999), Mycologia, 91, 353-358.
[Kruse 1992] Kruse, D.; Cole, G.T. A seroreactive 120-kilodalton beta-1,3-glucanase of Coccidioides immitis which may participate in spherule morphogenesis (1992), Infect. Immun., 60, 4350-4363.
[Lorito 1994] Lorito, M.; hayes, C.K.; Di Pietro, A.; Woo, S.L.; Harman, G.E. Purification, characterization, and synergistic activity of a glucan 1,3-beta-glucosidase and an N-acetyl-beta-glucosaminidase from Trichoderma harzianum. (1994), Phytopathology, 84, 398-405.
[Cutfield 1992] Cutfield, S.; Brooke, G.; Sullivan, P.; Cutfield, J. Crystallization of the exo(1,3)-beta-glucanase from Candida albicans (1992), J. Mol. Biol., 225, 217-218.
[Chambers 1993a] Chambers, R.S.; Broughton, M.J.; Cannon, R.D.; Carne, A.; Emerson, G.W.; Sullivan, P.A. An exo-beta-(1,3)-glucanase of Candida albicans: purification of the enzyme and molecular cloning of the gene (1993), J. Gen. Microbiol., 139, 325-334.
[Chambers 1993b] Chambers, R.S.; Waldern, A.R.; Brooke, G.S.; Cutfield, J.F.; Sullivan, P.A. Identification of a putative active site residue in the exo-beta-(1,3)-glucanase of Candida albicans (1993), FEBS Lett., 327, 366-369.
[Cutfield 1999] Cutfield, S.M.; Davies, G.J.; Murshudov, G.; Anderson, B.F.; Moody, P.C.E.; Sullivan, P.A.; Cutfield, J.F. The structure of the exo-beta-(1,3)-glucanase from Candida albicans in native and bound forms: Relationship between a pocte an groove in family 5 glycosyl hydrolases (1999), J. Mol. Biol., 294, 771-783.
[Pitson 1995] Pitson, S.M.; Seviour, R.J.; McDougall, B.M.; Woodward, J.R.; Stone, B.A. Purification and characterization of three extracellular (1,3)-beta-D-glucan glucohydrolases from the filamentous fungus Acremonium persicinum (1995), Biochem. J., 308, 733-741.
[Kasahara 1992] Kasahara, S.; Nakajima, T.; Miyamoto, C.; Wada, K.; Furuichi, Y.; Ichishima, E. Characterization and mode of action of exo-1,3-beta-D-glucanase from Aspergillus saitoi (1992), J. Ferment. Bioeng., 74, 238-240.
[Hrmova 1996] Hrmova, M.; Harvey, A.J.; Wang, J.; Shirley, N.J.; Jones, G.P.; Stone, B.A.; Hoj, P.B.; Fincher, G.B. Barley beta-D-glucan exohydrolases with beta-D-glucosidase activity (1996), J. Biol. Chem., 271, 5277-5286.
[Mackenzie 1997] Mackenzie, L.F.; Brooke, G.S.; Cutfield, J.F.; Sullivan, P.A.; Withers, S.G. Identification of Glu-330 as the catalytic nucleophile of Candida albicans exo-beta-(1,3)-glucanase (1997), J. Biol. Chem., 272, 3161-3167.
[Nikolskaya 1998] Nikolskaya, A.N.; Pitkin, J.W.; Schaeffer, H.J.; Ahn, J.H.; Walton, J.D EXG1p, a novel exo-beta1,3-glucanase from the fungus Cochliobolus carbonum, contains a repeated motiv present in other proteins that interact with polysaccharides (1998), Biochim. Biophys. Acta, 142, 632-636.
[Kotake 1997] Kotake, T.; Nakagawa, N.; Takeda, K.; Sakurai, N. Purification an characterization of wall-bound exo-1,3-beta-D-glucanase from barley (Hordeum vulgare L.) seedlings (1997), Plant Cell Physiol., 38, 194-200.
[Suzuki 2001] Suzuki, K.; Yabe, T.; Maruyama, Y.; Abe, K.; Nakajima, T. Characterization of recombinant yeast exo-beta-1,3-glucanase (Exg 1p) expressed in Escherichia coli cells (2001), Biosci. Biotechnol. Biochem., 65, 1310-1314.
[Kulminskaya 2001] Kulminskaya, A.A.; Thomsen, K.K.; Shabalin, K.A.; Sidorenko, I.A.; Eneyskaya, E.V.; Savel'ev, A.N.; Neustroev, K.N. Isolation, enzymatic properties, and mode of action of an exo-1,3-beta-glucanase from Trichoderma viride (2001), Eur. J. Biochem., 268, 6123-6131.
[Bara 2003] Bara, M.T.; Lima, A.L.; Ulhoa, C.J. Purification and characterization of an exo-beta-1,3-glucanase produced by Trichoderma asperellum (2003), FEMS Microbiol. Lett., 219, 81-85.
[McLeod 2003] McLeod, A.; Smart, C.D.; Fry, W.E. Characterization of 1,3-beta-glucanase and 1,3;1,4-beta-glucanase genes from Phytophthora infestans (2003), Fungal Genet. Biol., 38, 250-263.
[Narumi 2001] Narumi, T.; Suzuki, Y.; Rokushika, S.; Ohnishi, M. Cellular exo-1,3-beta-glucanase from baker's yeast Saccharomyces cerevisiae: purification, and the molecular and catalytic characterization (2001), J. Biol. Macromol., 1, 68-73.
[Sun 2006] Sun, H.; Yang, J.; Lin, C.; Huang, X.; Xing, R.; Zhang, K.Q. Purification and properties of a beta-1,3-glucanase from Chaetomium sp. that is involved in mycoparasitism (2006), Biotechnol. Lett., 28, 131-135.
[Zhao 2005] Zhao, H.C.; Zhao, H.; Wang, B.C.; Wang, J.B. Effect of local stress induction on resistance-related enzymes in cucumber seeding (2005), Colloids Surf. B Biointerfaces, 43, 37-42.
[Ruan 2004] Ruan, Y.L.; Xu, S.M.; White, R.; Furbank, R.T. Genotypic and developmental evidence for the role of plasmodesmatal regulation in cotton fiber elongation mediated by callose turnover (2004), Plant Physiol., 136, 4104-4113.
[Medina 2005] Medina, M.L.; Haynes, P.A.; Breci, L.; Francisco, W.A. Analysis of secreted proteins from Aspergillus flavus (2005), Proteomics, 5, 3153-3161.
[Genta 2007] Genta, F.A.; Dumont, A.F.; Marana, S.R.; Terra, W.R.; Ferreira, C. The interplay of processivity, substrate inhibition and a secondary substrate binding site of an insect exo-beta-1,3-glucanase (2007), Biochim. Biophys. Acta, 1774, 1079-1091.
[Tamano 2007] Tamano, K.; Satoh, Y.; Ishii, T.; Terabayashi, Y.; Ohtaki, S.; Sano, M.; Takahashi, T.; Koyama, Y.; Mizutani, O.; Abe, K.; Machida, M. The beta-1,3-exoglucanase gene exgA (exg1) of Aspergillus oryzae is required to catabolize extracellular glucan, and is induced in growth on a solid surface (2007), Biosci. Biotechnol. Biochem., 71, 926-934.
[Kawai 2006] Kawai, R.; Igarashi, K.; Samejima, M. Gene cloning and heterologous expression of glycoside hydrolase family 55 beta-1,3-glucanase from the basidiomycete Phanerochaete chrysosporium (2006), Biotechnol. Lett., 28, 365-371.
[Lin 2007] Lin, C.; Yang, J.; Sun, H.; Huang, X.; Wang, R.; Zhang, K.Q. Purification and characterization of a beta-1,3-glucanase from the novel mycoparasite Periconia byssoides (2007), Biotechnol. Lett., 29, 617-622.
[Izgue 2007a] Izgue, F.; Altinbay, D.; Tuereli, A.E. In vitro susceptibilities of Candida spp. to Panomycocin, a novel exo-beta-1,3-glucanase isolated from Pichia anomala NCYC 434 (2007), Microbiol. Immunol., 51, 797-803.
[Xu 2006] Xu, Z.; Shih, M.C.; Poulton, J.E. An extracellular Xu, Z.; Shih, M.C.; Poulton, J.E.: An extracellular exo-beta-(1,3)-glucanase from Pichia pastoris: purification, characterization, molecular cloning, and functional expression (2006), Protein Expr. Purif., 47, 118-127.
[Li 2007] Li, H.; Chen, J.; Li, A.; Li, D. Purification and partial characterization of beta-1,3-glucanase from Chaetomium thermophilum (2007), World J. Microbiol. Biotechnol., 23, 1297-1303.
[Aktuganov 2008] Aktuganov, G.; Melentjev, A.; Galimzianova, N.; Khalikova, E.; Korpela, T.; Susi, P. Wide-range antifungal antagonism of Paenibacillus ehimensis IB-X-b and its dependence on chitinase and beta-1,3-glucanase production (2008), Can. J. Microbiol., 54, 577-587.
[Vijayendra 2009] Vijayendra, S.V.; Kashiwagi, Y. Characterization of a new acid stable exo-beta-1,3-glucanase of Rhizoctonia solani and its action on microbial polysaccharides (2009), Int. J. Biol. Macromol., 44, 92-97.
[Marcello 2008] Marcello, C.M.; Steindorff, A.S.; da Silva, S.P.; Silva, R.D.; Mendes Bataus, L.A.; Ulhoa, C.J. Expression analysis of the exo-beta-1,3-glucanase from the mycoparasitic fungus Trichoderma asperellum (2008), Microbiol. Res., 165, 75-81.
[Peng 2009] Peng, Y.; Chi, Z.M.; Wang, X.H.; Li, J. Purification and molecular characterization of exo-beta-1,3-glucanases from the marine yeast Williopsis saturnus WC91-2 (2009), Appl. Microbiol. Biotechnol., 85, 85-94.
[Kumagai 2010] Kumagai, Y.; Ojima, T. Isolation and characterization of two types of beta-1,3-glucanases from the common sea hare Aplysia kurodai (2010), Comp. Biochem. Physiol. B, 155, 138-144.
[Moura-Tamames 2009] Moura-Tamames, S.A.; Ramos, M.J.; Fernandes, P.A. Modelling beta-1,3-exoglucanase-saccharide interactions: structure of the enzyme-substrate complex and enzyme binding to the cell wall (2009), J. Mol. Graph. Model., 27, 908-920.
[Peng 2011] Peng, Y.; Liu, G.L.; Yu, X.J.; Wang, X.H.; Jing, L.; Chi, Z.M. Cloning of exo-beta-1,3-glucanase gene from a marine yeast Williopsis saturnus and its overexpression in Yarrowia lipolytica (2011), Mar. Biotechnol., 13, 193-204.
[Ooi 2009] Ooi, T.; Sato, H.; Matsumoto, K.; Taguchi, S. A unique post-translational processing of an exo-beta-1,3-glucanase of Penicillium sp. KH10 expressed in Aspergillus oryzae (2009), Protein Expr. Purif., 67, 126-131.
[OConnell 2011] OConnell, E.; Piggott, C.; Tuohy, M. Purification of exo-1,3-beta-glucanase, a new extracellular glucanolytic enzyme from Talaromyces emersonii (2011), Appl. Microbiol. Biotechnol., 89, 685-696.
[Krajaejun 2010] Krajaejun, T.; Keeratijarut, A.; Sriwanichrak, K.; Lowhnoo, T.; Rujirawat, T.; Petchthong, T.; Yingyong, W.; Kalambaheti, T.; Smittipat, N.; Juthayothin, T.; Sullivan, T.D. The 74-kilodalton immunodominant antigen of the pathogenic oomycete Pythium insidiosum is a putative exo-1,3-beta-glucanase (2010), Clin. Vaccine Immunol., 17, 1203-1210.
[Patrick 2010] Patrick, W.M.; Nakatani, Y.; Cutfield, S.M.; Sharpe, M.L.; Ramsay, R.J.; Cutfield, J.F. Carbohydrate binding sites in Candida albicans exo-beta-1,3-glucanase and the role of the Phe-Phe clamp at the active site entrance (2010), FEBS J., 277, 4549-4561.
[Tsai 2011] Tsai, P.W.; Yang, C.Y.; Chang, H.T.; Lan, C.Y. Characterizing the role of cell-wall beta-1,3-exoglucanase Xog1p in Candida albicans adhesion by the human antimicrobial peptide LL-37 (2011), PLoS ONE, 6, e21394.
[Nakatani 2014] Nakatani, Y.; Larsen, D.S.; Cutfield, S.M.; Cutfield, J.F. Major change in regiospecificity for the exo-1,3-beta-glucanase from Candida albicans following its conversion to a glycosynthase (2014), Biochemistry, 53, 3318-3326.
[Fu 2013] Fu, H.; Feng, J.; Aboukhaddour, R.; Cao, T.; Hwang, S.F.; Strelkov, S.E. An exo-1,3-beta-glucanase GLU1 contributes to the virulence of the wheat tan spot pathogen Pyrenophora tritici-repentis (2013), Fungal Biol., 117, 673-681.
[Konno 2014] Konno, N.; Nakade, K.; Nishitani, Y.; Mizuno, M.; Sakamoto, Y. Lentinan degradation in the Lentinula edodes fruiting body during postharvest preservation is reduced by downregulation of the exo-beta-1,3-glucanase EXG2 (2014), J. Agric. Food Chem., 62, 8153-8157.
[Jiang 2017a] Jiang, C.; Song, J.; Cong, H.; Zhang, J.; Yang, Q. Expression and characterization of a novel antifungal exo-beta-1,3-glucanase from Chaetomium cupreum (2017), Appl. Biochem. Biotechnol., 182, 261-275.
[Yang 2015] Yang, Y.; Zhang, L.; Guo, M.; Sun, J.; Matsukawa, S.; Xie, J.; Wei, D. Novel alpha-L-arabinofuranosidase from Cellulomonas fimi ATCC 484 and its substrate-specificity analysis with the aid of computer (2015), J. Agric. Food Chem., 63, 3725-3733.
[Lim 2016] Lim, Y.; Kim, B.; Kim, S.; So, J.; Kim, W. Molecular cloning and functional expression of extracellular exo-beta-(1,3)-glucanase from Candida fermentati SI (2016), Microbiol. Biotechnol. Lett., 44, 317-323.
[Zhou 2015a] Zhou, Y.; Zhang, W.; Liu, Z.; Wang, J.; Yuan, S. Purification, characterization and synergism in autolysis of a group of 1,3-beta-glucan hydrolases from the pilei of Coprinopsis cinerea fruiting bodies (2015), Microbiology, 161, 1978-1989.
[Keeratijarut 2015] Keeratijarut, A.; Lohnoo, T.; Rujirawat, T.; Yingyong, W.; Kalambaheti, T.; Miller, S.; Phuntumart, V.; Krajaejun, T. The immunoreactive exo-1,3-beta-glucanase from the pathogenic oomycete Pythium insidiosum is temperature regulated and exhibits glycoside hydrolase activity (2015), PLoS ONE, 10, e0135239.
[Schwentke 2014] Schwentke, J.; Sabel, A.; Petri, A.; Koenig, H.; Claus, H. The yeast Wickerhamomyces anomalus AS1 secretes a multifunctional exo-beta-1,3-glucanase with implications for winemaking (2014), Yeast, 31, 349-359.
[Jiang 2017b] Jiang, C.; Song, J.; Cong, H.; Zhang, J.; Yang, Q. Expression and characterization of a novel antifungal Exo-beta-1,3-glucanase from Chaetomium cupreum (2017), Appl. Biochem. Biotechnol., 182, 261-275 .
[Zhou 2017] Zhou, J.; Li, Z.; Wu, J.; Li, L.; Li, D.; Ye, X.; Luo, X.; Huang, Y.; Cui, Z.; Cao, H. Functional Analysis of a novel beta-(1,3)-glucanase from Corallococcus sp. strain EGB containing a fascin-like module (2017), Appl. Environ. Microbiol., 83, e01016-17 .
[Papageorgiou 2017] Papageorgiou, A.C.; Chen, J.; Li, D. Crystal structure and biological implications of a glycoside hydrolase family 55 beta-1,3-glucanase from Chaetomium thermophilum (2017), Biochim. Biophys. Acta, 1865, 1030-1038 .
[Galeana-Sanchez 2017] Galeana-Sanchez, E.; Sanchez-Rangel, D.; de la Torre-Hernandez, M.; Najera-Martinez, M.; Ramos-Villegas, P.; Plasencia, J. Fumonisin B1 produced in planta by Fusarium verticillioides is associated with inhibition of maize beta-1,3-glucanase activity and increased aggressiveness (2017), Physiol. Mol. Plant Pathol., 100, 75-83 .
[Zhou 2015b] Zhou, Y.; Zhang, W.; Liu, Z.; Wang, J.; Yuan, S. Purification, characterization and synergism in autolysis of a group of 1,3-beta-glucan hydrolases from the pilei of Coprinopsis cinerea fruiting bodies (2015), Microbiology, 161, 1978-1989 .